Reactions recorded in BMDB (Bos taurus)

DG(20:3(8Z,11Z,14Z)/20:3(8Z,11Z,14Z)/0:0) + 5Z,8Z,11Z,14Z-eicosatetraenonyl-CoA => TG(20:3n6/20:3n6/20:4(5Z,8Z,11Z,14Z)) + Coenzyme A; enzyme: diacylglycerol o-acyltransferase 1
DG(20:3(8Z,11Z,14Z)/20:3(8Z,11Z,14Z)/0:0) + Clupanodonyl CoA => TG(20:3n6/20:3n6/22:5(7Z,10Z,13Z,16Z,19Z)) + Coenzyme A; enzyme: diacylglycerol o-acyltransferase 1
DG(20:3(8Z,11Z,14Z)/20:4(5Z,8Z,11Z,14Z)/0:0) + 5Z,8Z,11Z,14Z-eicosatetraenonyl-CoA => TG(20:3n6/20:4(5Z,8Z,11Z,14Z)/20:4(5Z,8Z,11Z,14Z)) + Coenzyme A; enzyme: diacylglycerol o-acyltransferase 1
DG(20:3(8Z,11Z,14Z)/20:4(5Z,8Z,11Z,14Z)/0:0) + Clupanodonyl CoA => TG(20:3n6/20:4(5Z,8Z,11Z,14Z)/22:5(7Z,10Z,13Z,16Z,19Z)) + Coenzyme A; enzyme: diacylglycerol o-acyltransferase 1
DG(20:3(8Z,11Z,14Z)/20:4(8Z,11Z,14Z,17Z)/0:0) + Clupanodonyl CoA => TG(20:3n6/20:4(8Z,11Z,14Z,17Z)/22:5(7Z,10Z,13Z,16Z,19Z)) + Coenzyme A; enzyme: diacylglycerol o-acyltransferase 1
DG(20:3(8Z,11Z,14Z)/20:5(5Z,8Z,11Z,14Z,17Z)/0:0) + Clupanodonyl CoA => TG(20:3n6/20:5(5Z,8Z,11Z,14Z,17Z)/22:5(7Z,10Z,13Z,16Z,19Z)) + Coenzyme A; enzyme: diacylglycerol o-acyltransferase 1
DG(20:3(8Z,11Z,14Z)/22:0/0:0) + Clupanodonyl CoA => TG(20:3n6/22:0/22:5(7Z,10Z,13Z,16Z,19Z)) + Coenzyme A; enzyme: diacylglycerol o-acyltransferase 1
DG(20:3(8Z,11Z,14Z)/22:1(13Z)/0:0) + Clupanodonyl CoA => TG(20:3n6/22:1(13Z)/22:5(7Z,10Z,13Z,16Z,19Z)) + Coenzyme A; enzyme: diacylglycerol o-acyltransferase 1
DG(20:3(8Z,11Z,14Z)/22:2(13Z,16Z)/0:0) + Clupanodonyl CoA => TG(20:3n6/22:2(13Z,16Z)/22:5(7Z,10Z,13Z,16Z,19Z)) + Coenzyme A; enzyme: diacylglycerol o-acyltransferase 1
DG(20:3(8Z,11Z,14Z)/22:4(7Z,10Z,13Z,16Z)/0:0) + Clupanodonyl CoA => TG(20:3n6/22:4(7Z,10Z,13Z,16Z)/22:5(7Z,10Z,13Z,16Z,19Z)) + Coenzyme A; enzyme: diacylglycerol o-acyltransferase 1
DG(20:3(8Z,11Z,14Z)/22:5(4Z,7Z,10Z,13Z,16Z)/0:0) + Clupanodonyl CoA => TG(20:3n6/22:5(4Z,7Z,10Z,13Z,16Z)/22:5(7Z,10Z,13Z,16Z,19Z)) + Coenzyme A; enzyme: diacylglycerol o-acyltransferase 1
DG(20:3(8Z,11Z,14Z)/22:5(7Z,10Z,13Z,16Z,19Z)/0:0) + Clupanodonyl CoA => TG(20:3n6/22:5(7Z,10Z,13Z,16Z,19Z)/22:5(7Z,10Z,13Z,16Z,19Z)) + Coenzyme A; enzyme: diacylglycerol o-acyltransferase 1
DG(20:4(5Z,8Z,11Z,14Z)/20:4(5Z,8Z,11Z,14Z)/0:0) + 5Z,8Z,11Z,14Z-eicosatetraenonyl-CoA => TG(20:4(5Z,8Z,11Z,14Z)/20:4(5Z,8Z,11Z,14Z)/20:4(5Z,8Z,11Z,14Z)) + Coenzyme A; enzyme: diacylglycerol o-acyltransferase 1
DG(20:4(5Z,8Z,11Z,14Z)/20:4(5Z,8Z,11Z,14Z)/0:0) + Clupanodonyl CoA => TG(20:4(5Z,8Z,11Z,14Z)/20:4(5Z,8Z,11Z,14Z)/22:5(7Z,10Z,13Z,16Z,19Z)) + Coenzyme A; enzyme: diacylglycerol o-acyltransferase 1
DG(20:4(5Z,8Z,11Z,14Z)/20:4(8Z,11Z,14Z,17Z)/0:0) + Clupanodonyl CoA => TG(20:4(5Z,8Z,11Z,14Z)/20:4(8Z,11Z,14Z,17Z)/22:5(7Z,10Z,13Z,16Z,19Z)) + Coenzyme A; enzyme: diacylglycerol o-acyltransferase 1
DG(20:4(5Z,8Z,11Z,14Z)/20:5(5Z,8Z,11Z,14Z,17Z)/0:0) + Clupanodonyl CoA => TG(20:4(5Z,8Z,11Z,14Z)/20:5(5Z,8Z,11Z,14Z,17Z)/22:5(7Z,10Z,13Z,16Z,19Z)) + Coenzyme A; enzyme: diacylglycerol o-acyltransferase 1
DG(20:4(5Z,8Z,11Z,14Z)/22:0/0:0) + Clupanodonyl CoA => TG(20:4(5Z,8Z,11Z,14Z)/22:0/22:5(7Z,10Z,13Z,16Z,19Z)) + Coenzyme A; enzyme: diacylglycerol o-acyltransferase 1
DG(20:4(5Z,8Z,11Z,14Z)/22:1(13Z)/0:0) + Clupanodonyl CoA => TG(20:4(5Z,8Z,11Z,14Z)/22:1(13Z)/22:5(7Z,10Z,13Z,16Z,19Z)) + Coenzyme A; enzyme: diacylglycerol o-acyltransferase 1
DG(20:4(5Z,8Z,11Z,14Z)/22:2(13Z,16Z)/0:0) + Clupanodonyl CoA => TG(20:4(5Z,8Z,11Z,14Z)/22:2(13Z,16Z)/22:5(7Z,10Z,13Z,16Z,19Z)) + Coenzyme A; enzyme: diacylglycerol o-acyltransferase 1
DG(20:4(5Z,8Z,11Z,14Z)/22:4(7Z,10Z,13Z,16Z)/0:0) + Clupanodonyl CoA => TG(20:4(5Z,8Z,11Z,14Z)/22:4(7Z,10Z,13Z,16Z)/22:5(7Z,10Z,13Z,16Z,19Z)) + Coenzyme A; enzyme: diacylglycerol o-acyltransferase 1
DG(20:4(5Z,8Z,11Z,14Z)/22:5(4Z,7Z,10Z,13Z,16Z)/0:0) + Clupanodonyl CoA => TG(20:4(5Z,8Z,11Z,14Z)/22:5(4Z,7Z,10Z,13Z,16Z)/22:5(7Z,10Z,13Z,16Z,19Z)) + Coenzyme A; enzyme: diacylglycerol o-acyltransferase 1
DG(20:4(5Z,8Z,11Z,14Z)/22:5(7Z,10Z,13Z,16Z,19Z)/0:0) + Clupanodonyl CoA => TG(20:4(5Z,8Z,11Z,14Z)/22:5(7Z,10Z,13Z,16Z,19Z)/22:5(7Z,10Z,13Z,16Z,19Z)) + Coenzyme A; enzyme: diacylglycerol o-acyltransferase 1
DG(20:4(8Z,11Z,14Z,17Z)/20:4(8Z,11Z,14Z,17Z)/0:0) + Clupanodonyl CoA => TG(20:4(8Z,11Z,14Z,17Z)/20:4(8Z,11Z,14Z,17Z)/22:5(7Z,10Z,13Z,16Z,19Z)) + Coenzyme A; enzyme: diacylglycerol o-acyltransferase 1
DG(20:4(8Z,11Z,14Z,17Z)/20:5(5Z,8Z,11Z,14Z,17Z)/0:0) + Clupanodonyl CoA => TG(20:4(8Z,11Z,14Z,17Z)/20:5(5Z,8Z,11Z,14Z,17Z)/22:5(7Z,10Z,13Z,16Z,19Z)) + Coenzyme A; enzyme: diacylglycerol o-acyltransferase 1
DG(20:4(8Z,11Z,14Z,17Z)/22:0/0:0) + Clupanodonyl CoA => TG(20:4(8Z,11Z,14Z,17Z)/22:0/22:5(7Z,10Z,13Z,16Z,19Z)) + Coenzyme A; enzyme: diacylglycerol o-acyltransferase 1
DG(20:4(8Z,11Z,14Z,17Z)/22:1(13Z)/0:0) + Clupanodonyl CoA => TG(20:4(8Z,11Z,14Z,17Z)/22:1(13Z)/22:5(7Z,10Z,13Z,16Z,19Z)) + Coenzyme A; enzyme: diacylglycerol o-acyltransferase 1
DG(20:4(8Z,11Z,14Z,17Z)/22:2(13Z,16Z)/0:0) + Clupanodonyl CoA => TG(20:4(8Z,11Z,14Z,17Z)/22:2(13Z,16Z)/22:5(7Z,10Z,13Z,16Z,19Z)) + Coenzyme A; enzyme: diacylglycerol o-acyltransferase 1
DG(20:4(8Z,11Z,14Z,17Z)/22:4(7Z,10Z,13Z,16Z)/0:0) + Clupanodonyl CoA => TG(20:4(8Z,11Z,14Z,17Z)/22:4(7Z,10Z,13Z,16Z)/22:5(7Z,10Z,13Z,16Z,19Z)) + Coenzyme A; enzyme: diacylglycerol o-acyltransferase 1
DG(20:4(8Z,11Z,14Z,17Z)/22:5(4Z,7Z,10Z,13Z,16Z)/0:0) + Clupanodonyl CoA => TG(20:4(8Z,11Z,14Z,17Z)/22:5(4Z,7Z,10Z,13Z,16Z)/22:5(7Z,10Z,13Z,16Z,19Z)) + Coenzyme A; enzyme: diacylglycerol o-acyltransferase 1
DG(20:4(8Z,11Z,14Z,17Z)/22:5(7Z,10Z,13Z,16Z,19Z)/0:0) + Clupanodonyl CoA => TG(20:4(8Z,11Z,14Z,17Z)/22:5(7Z,10Z,13Z,16Z,19Z)/22:5(7Z,10Z,13Z,16Z,19Z)) + Coenzyme A; enzyme: diacylglycerol o-acyltransferase 1
DG(20:5(5Z,8Z,11Z,14Z,17Z)/20:5(5Z,8Z,11Z,14Z,17Z)/0:0) + Clupanodonyl CoA => TG(20:5(5Z,8Z,11Z,14Z,17Z)/20:5(5Z,8Z,11Z,14Z,17Z)/22:5(7Z,10Z,13Z,16Z,19Z)) + Coenzyme A; enzyme: diacylglycerol o-acyltransferase 1
DG(20:5(5Z,8Z,11Z,14Z,17Z)/22:0/0:0) + Clupanodonyl CoA => TG(20:5(5Z,8Z,11Z,14Z,17Z)/22:0/22:5(7Z,10Z,13Z,16Z,19Z)) + Coenzyme A; enzyme: diacylglycerol o-acyltransferase 1
DG(20:5(5Z,8Z,11Z,14Z,17Z)/22:1(13Z)/0:0) + Clupanodonyl CoA => TG(20:5(5Z,8Z,11Z,14Z,17Z)/22:1(13Z)/22:5(7Z,10Z,13Z,16Z,19Z)) + Coenzyme A; enzyme: diacylglycerol o-acyltransferase 1
DG(20:5(5Z,8Z,11Z,14Z,17Z)/22:2(13Z,16Z)/0:0) + Clupanodonyl CoA => TG(20:5(5Z,8Z,11Z,14Z,17Z)/22:2(13Z,16Z)/22:5(7Z,10Z,13Z,16Z,19Z)) + Coenzyme A; enzyme: diacylglycerol o-acyltransferase 1
DG(20:5(5Z,8Z,11Z,14Z,17Z)/22:4(7Z,10Z,13Z,16Z)/0:0) + Clupanodonyl CoA => TG(20:5(5Z,8Z,11Z,14Z,17Z)/22:4(7Z,10Z,13Z,16Z)/22:5(7Z,10Z,13Z,16Z,19Z)) + Coenzyme A; enzyme: diacylglycerol o-acyltransferase 1
DG(20:5(5Z,8Z,11Z,14Z,17Z)/22:5(4Z,7Z,10Z,13Z,16Z)/0:0) + Clupanodonyl CoA => TG(20:5(5Z,8Z,11Z,14Z,17Z)/22:5(4Z,7Z,10Z,13Z,16Z)/22:5(7Z,10Z,13Z,16Z,19Z)) + Coenzyme A; enzyme: diacylglycerol o-acyltransferase 1
DG(20:5(5Z,8Z,11Z,14Z,17Z)/22:5(7Z,10Z,13Z,16Z,19Z)/0:0) + Clupanodonyl CoA => TG(20:5(5Z,8Z,11Z,14Z,17Z)/22:5(7Z,10Z,13Z,16Z,19Z)/22:5(7Z,10Z,13Z,16Z,19Z)) + Coenzyme A; enzyme: diacylglycerol o-acyltransferase 1
DG(22:0/22:0/0:0) + Docosanoyl-CoA => TG(22:0/22:0/22:0) + Coenzyme A; enzyme: diacylglycerol o-acyltransferase 1
DG(22:0/22:0/0:0) + Erucoyl-CoA => TG(22:0/22:0/22:1(13Z)) + Coenzyme A; enzyme: diacylglycerol o-acyltransferase 1
DG(22:0/22:0/0:0) + Clupanodonyl CoA => TG(22:0/22:0/22:5(7Z,10Z,13Z,16Z,19Z)) + Coenzyme A; enzyme: diacylglycerol o-acyltransferase 1
DG(22:0/22:0/0:0) + Tetracosanoyl-CoA => TG(22:0/22:0/24:0) + Coenzyme A; enzyme: diacylglycerol o-acyltransferase 1
DG(22:0/22:1(13Z)/0:0) + Erucoyl-CoA => TG(22:0/22:1(13Z)/22:1(13Z)) + Coenzyme A; enzyme: diacylglycerol o-acyltransferase 1
DG(22:0/22:1(13Z)/0:0) + Clupanodonyl CoA => TG(22:0/22:1(13Z)/22:5(7Z,10Z,13Z,16Z,19Z)) + Coenzyme A; enzyme: diacylglycerol o-acyltransferase 1
DG(22:0/22:1(13Z)/0:0) + Tetracosanoyl-CoA => TG(22:0/22:1(13Z)/24:0) + Coenzyme A; enzyme: diacylglycerol o-acyltransferase 1
DG(22:0/22:2(13Z,16Z)/0:0) + Clupanodonyl CoA => TG(22:0/22:2(13Z,16Z)/22:5(7Z,10Z,13Z,16Z,19Z)) + Coenzyme A; enzyme: diacylglycerol o-acyltransferase 1
DG(22:0/22:2(13Z,16Z)/0:0) + Tetracosanoyl-CoA => TG(22:0/22:2(13Z,16Z)/24:0) + Coenzyme A; enzyme: diacylglycerol o-acyltransferase 1
DG(22:0/22:4(7Z,10Z,13Z,16Z)/0:0) + Clupanodonyl CoA => TG(22:0/22:4(7Z,10Z,13Z,16Z)/22:5(7Z,10Z,13Z,16Z,19Z)) + Coenzyme A; enzyme: diacylglycerol o-acyltransferase 1
DG(22:0/22:4(7Z,10Z,13Z,16Z)/0:0) + Tetracosanoyl-CoA => TG(22:0/22:4(7Z,10Z,13Z,16Z)/24:0) + Coenzyme A; enzyme: diacylglycerol o-acyltransferase 1
DG(22:0/22:5(4Z,7Z,10Z,13Z,16Z)/0:0) + Clupanodonyl CoA => TG(22:0/22:5(4Z,7Z,10Z,13Z,16Z)/22:5(7Z,10Z,13Z,16Z,19Z)) + Coenzyme A; enzyme: diacylglycerol o-acyltransferase 1
DG(22:0/22:5(4Z,7Z,10Z,13Z,16Z)/0:0) + Tetracosanoyl-CoA => TG(22:0/22:5(4Z,7Z,10Z,13Z,16Z)/24:0) + Coenzyme A; enzyme: diacylglycerol o-acyltransferase 1
DG(22:0/22:5(7Z,10Z,13Z,16Z,19Z)/0:0) + Clupanodonyl CoA => TG(22:0/22:5(7Z,10Z,13Z,16Z,19Z)/22:5(7Z,10Z,13Z,16Z,19Z)) + Coenzyme A; enzyme: diacylglycerol o-acyltransferase 1
DG(22:0/22:5(7Z,10Z,13Z,16Z,19Z)/0:0) + Tetracosanoyl-CoA => TG(22:0/22:5(7Z,10Z,13Z,16Z,19Z)/24:0) + Coenzyme A; enzyme: diacylglycerol o-acyltransferase 1
DG(22:0/22:6(4Z,7Z,10Z,13Z,16Z,19Z)/0:0) + Tetracosanoyl-CoA => TG(22:0/22:6(4Z,7Z,10Z,13Z,16Z,19Z)/24:0) + Coenzyme A; enzyme: diacylglycerol o-acyltransferase 1
DG(22:0/24:0/0:0) + Tetracosanoyl-CoA => TG(22:0/24:0/24:0) + Coenzyme A; enzyme: diacylglycerol o-acyltransferase 1
DG(22:1(13Z)/22:1(13Z)/0:0) + Erucoyl-CoA => TG(22:1(13Z)/22:1(13Z)/22:1(13Z)) + Coenzyme A; enzyme: diacylglycerol o-acyltransferase 1
DG(22:1(13Z)/22:1(13Z)/0:0) + Clupanodonyl CoA => TG(22:1(13Z)/22:1(13Z)/22:5(7Z,10Z,13Z,16Z,19Z)) + Coenzyme A; enzyme: diacylglycerol o-acyltransferase 1
DG(22:1(13Z)/22:2(13Z,16Z)/0:0) + Clupanodonyl CoA => TG(22:1(13Z)/22:2(13Z,16Z)/22:5(7Z,10Z,13Z,16Z,19Z)) + Coenzyme A; enzyme: diacylglycerol o-acyltransferase 1
DG(22:1(13Z)/22:4(7Z,10Z,13Z,16Z)/0:0) + Clupanodonyl CoA => TG(22:1(13Z)/22:4(7Z,10Z,13Z,16Z)/22:5(7Z,10Z,13Z,16Z,19Z)) + Coenzyme A; enzyme: diacylglycerol o-acyltransferase 1
DG(22:1(13Z)/22:5(4Z,7Z,10Z,13Z,16Z)/0:0) + Clupanodonyl CoA => TG(22:1(13Z)/22:5(4Z,7Z,10Z,13Z,16Z)/22:5(7Z,10Z,13Z,16Z,19Z)) + Coenzyme A; enzyme: diacylglycerol o-acyltransferase 1
DG(22:1(13Z)/22:5(7Z,10Z,13Z,16Z,19Z)/0:0) + Clupanodonyl CoA => TG(22:1(13Z)/22:5(7Z,10Z,13Z,16Z,19Z)/22:5(7Z,10Z,13Z,16Z,19Z)) + Coenzyme A; enzyme: diacylglycerol o-acyltransferase 1